Relations of Homo sapiens BORCS7 in Comparative Toxicogenomics Database, through Pathway Commons

BORCS7 controls consumption of Arsenic [PMID 32433756].
BORCS7 is affected by (-)-demecolcine [PMID 23649840]; Arsenic [PMID 25304211]; FR900359 [PMID 37730182]; Vincristine [PMID 23649840]; all-trans-retinoic acid [PMID 23724009]; benzo[a]pyrene [PMID 27901495]; caffeine [PMID 35688186]; copper(II) sulfate [PMID 19549813]; cyclosporin A [PMID 25562108]; dicrotophos [PMID 28302478]; disodium selenite [PMID 18175754]; doxorubicin [PMID 29803840]; ethyl methanesulfonate [PMID 23649840]; formaldehyde [PMID 23649840]; methyl methanesulfonate [PMID 23649840]; quercetin [PMID 21632981]; sunitinib [PMID 31533062]; trichostatin A [PMID 28542535]; urethane [PMID 28818685]; valproic acid [PMID 25979313, 29154799].